serU
Escherichia coli K-12 MG1655, RegulonDB 14.5

Location: 2043468-2043557, reverse strand
Promoter sequences: the transcription start is the capital letter

Genes in order:
1. serU (b1975): tRNA-Ser(CGA)

Transcription units:
- serU, from promoter serUp (sigma70), start -5 from serU, sequence caaaattgcacggacagggactgttaaaatgccaaatttcctggcatcatggcaaccatcTgaacggagagatgccggagc. Weak evidence.
